Phosphatidylserines
Homo sapiens, Comparative Toxicogenomics Database, MeSH D010718

Interactions in context:
- Calcium promotes the reaction [Phosphatidylserines binds to ANXA5 protein] (PMID 16076491)
- [DEET affects the localization of Phosphatidylserines] promotes the reaction [ANXA5 protein binds to Phosphatidylserines] (PMID 30880218)
- DEET promotes the reaction [ANXA5 protein binds to Phosphatidylserines] (PMID 30880218)
- Fluoxetine promotes the reaction [Phosphatidylserines binds to ANXA5 protein] (PMID 16076491)
- [1,2-dilauroylphosphatidylcholine co-treated with 1,2-oleoylphosphatidylcholine co-treated with Phosphatidylserines co-treated with Sodium Cholate] results in increased activity of CYP3A4 protein (PMID 1627548)
- Phosphatidylserines affects the reaction [Doxorubicin results in increased cleavage of F2 protein] (PMID 21865289)
- PTEN protein binds to Phosphatidylserines (PMID 15313215)
- [TXN protein binds to PTEN protein] inhibits the reaction [PTEN protein binds to Phosphatidylserines] (PMID 15313215)

Effects on cell and tissue processes:
- [Podophyllotoxin results in increased apoptotic process] which affects the localization of Phosphatidylserines, in HaCaT Cells (PMID 33722735)
- [mono-(2-ethylhexyl)phthalate affects glycerophospholipid biosynthetic process] which affects the abundance of Phosphatidylserines, in Placenta, Trophoblasts, Cells, Cultured (PMID 30810372)
- [cylindrospermopsin affects lipid biosynthetic process] which affects the abundance of Phosphatidylserines, in Hep G2 Cells, Spheroids, Cellular (PMID 38735451)
- [Isoniazid affects lipid modification] which affects the lipidation of Phosphatidylserines, in Hep G2 Cells (PMID 40015660)
- [Aerosols affects membrane raft organization] which results in decreased abundance of Phosphatidylserines, in A549 Cells, Membrane Microdomains (PMID 33469865)
- [Aerosols affects membrane raft organization] which results in increased abundance of Phosphatidylserines, in A549 Cells, Membrane Microdomains (PMID 33469865)
- Nicotine affects the reaction [[Aerosols affects membrane raft organization] which results in increased abundance of Phosphatidylserines], in A549 Cells, Membrane Microdomains (PMID 33469865)
- Nicotine inhibits the reaction [[Aerosols affects membrane raft organization] which results in decreased abundance of Phosphatidylserines], in A549 Cells, Membrane Microdomains (PMID 33469865)
- [DEET results in increased phosphatidylserine exposure on blood platelet] promotes the reaction [ANXA5 protein binds to Phosphatidylserines], in Erythrocytes (PMID 30880218)
- [ortho-topolin riboside affects phosphatidylserine metabolic process] which affects the abundance of Phosphatidylserines, in A549 Cells (PMID 35066937)
- [ortho-topolin riboside affects phosphatidylserine metabolic process] which affects the abundance of Phosphatidylserines, in Lung, Cell Line, Tumor (PMID 35066937)
- [ortho-topolin riboside affects phosphatidylserine metabolic process] which affects the abundance of Phosphatidylserines, in Lung, Cell Line (PMID 35066937)
- [ortho-topolin riboside affects phosphatidylserine metabolic process] which results in increased abundance of Phosphatidylserines, in A549 Cells (PMID 35066937)
- [Lead results in increased plasma membrane phospholipid scrambling] which affects the localization of Phosphatidylserines, in Erythrocytes (PMID 21482638)
- Phosphatidylserines promotes the reaction [Calcium Chloride results in increased positive regulation of ATPase-coupled calcium transmembrane transporter activity] (PMID 28721440)
- [Lead results in decreased positive regulation of phospholipid translocation] which affects the localization of Phosphatidylserines, in Erythrocytes (PMID 21482638)
- [epigallocatechin gallate affects regulation of cellular metabolic process] which results in decreased abundance of Phosphatidylserines, in HT29 Cells (PMID 32512070)
- [[geraniol co-treated with Simvastatin] affects regulation of lipid biosynthetic process] which results in increased chemical synthesis of Phosphatidylserines, in Hep G2 Cells (PMID 21735455)
